MNXR103557: RE1830

Reaction: 2 H(+) (MNXM1) + (3beta)-hydroxy-cholest-5-en-26-oate (MNXM725963) + NADPH (MNXM738702) = NADP(+) (MNXM5) + 3beta-hydroxy-5-cholestenal (MNXM730640) + H2O (WATER)
Mass and charge balanced.
Compounds:
- H(+) (MNXM1; mnx:PROTON), H, charge 1, SMILES [H+]
- (3beta)-hydroxy-cholest-5-en-26-oate (MNXM725963; chebi:84146), C27H43O3, charge -1, SMILES CC(CCC[C@@H](C)[C@H]1CC[C@H]2[C@@H]3CC=C4C[C@@H](O)CC[C@]4(C)[C@H]3CC[C@]12C)C(=O)[O-]
- NADPH (MNXM738702; chebi:57783), C21H26N7O17P3, charge -4, SMILES NC(=O)C1=CN([C@@H]2O[C@H](COP(=O)([O-])OP(=O)([O-])OC[C@H]3O[C@@H](N4C=NC5=C4N=CN=C5N)[C@H](OP(=O)([O-])[O-])[C@@H]3O)[C@@H](O)[C@H]2O)C=CC1
- NADP(+) (MNXM5; chebi:58349), C21H25N7O17P3, charge -3, SMILES NC(=O)C1=CC=C[N+]([C@@H]2O[C@H](COP(=O)([O-])OP(=O)([O-])OC[C@H]3O[C@@H](N4C=NC5=C4N=CN=C5N)[C@H](OP(=O)([O-])[O-])[C@@H]3O)[C@@H](O)[C@H]2O)=C1
- 3beta-hydroxy-5-cholestenal (MNXM730640; biggM:CE1298), C27H44O2, charge 0, SMILES CC(C=O)CCCC(C)[C@H]1CCC2C3CC=C4C[C@@H](O)CC[C@]4(C)C3CC[C@@]21C
- H2O (WATER; mnx:WATER), H2O, charge 0, SMILES [H]O[H]

The same reaction in each source database:
- BiGG RE1830C (RE1830): 2 H+ + Nicotinamide adenine dinucleotide phosphate - reduced + 3beta-hydroxy-5-cholestene-27-oate = H2O H2O + Nicotinamide adenine dinucleotide phosphate + 3beta-hydroxy-5-cholestenal
- BiGG RE1830M (RE1830): 2 H+ + Nicotinamide adenine dinucleotide phosphate - reduced + 3beta-hydroxy-5-cholestene-27-oate = H2O H2O + Nicotinamide adenine dinucleotide phosphate + 3beta-hydroxy-5-cholestenal
